Organism: Vibrio cholerae serotype O1 (strain ATCC 39315 / El Tor Inaba N16961)

Member: Fructose-1,6-bisphosphatase class 1, gene fbp (VC_2544), UniProt Q9KP35, EC 3.1.3.11
  beta-D-fructose 1,6-bisphosphate + H2O = beta-D-fructose 6-phosphate + phosphate [RHEA:11064]
  Cofactors: Mg(2+)
  Location: Cytoplasm
  Evidence for the pathway: by sequence model
Member: Phosphoenolpyruvate carboxykinase (ATP), gene pckA (VC_2738), UniProt Q9KNK0, EC 4.1.1.49
  oxaloacetate + ATP = phosphoenolpyruvate + ADP + CO2 [RHEA:18617]
  Cofactors: Mn(2+)
  Location: Cytoplasm
  Evidence for the pathway: by sequence model
Member: Glucose-6-phosphate isomerase, gene pgi (VC_0374), UniProt Q9KUY4, EC 5.3.1.9
  alpha-D-glucose 6-phosphate = beta-D-fructose 6-phosphate [RHEA:11816]
  Location: Cytoplasm
  Evidence for the pathway: by sequence model
Member: Triosephosphate isomerase, gene tpiA (VC_2670), UniProt Q9KNR1, EC 5.3.1.1
  D-glyceraldehyde 3-phosphate = dihydroxyacetone phosphate [RHEA:18585]
  Location: Cytoplasm
  Function: Involved in the gluconeogenesis. Catalyzes stereospecifically the conversion of dihydroxyacetone phosphate (DHAP) to D-glyceraldehyde-3-phosphate (G3P).
  Evidence for the pathway: by sequence model

Pathway: gluconeogenesis (carbohydrate biosynthesis) in Vibrio cholerae serotype O1 (strain ATCC 39315 / El Tor Inaba N16961).
